Left side:
- hexanamide: CHEBI:142683; formula C6H13NO, charge 0
- H2O [water]: CHEBI:15377; formula H2O, charge 0; SMILES O
Right side:
- hexanoate: CHEBI:17120; formula C6H11O2, charge -1; SMILES CCCCCC(=O)[O-]
- NH4(+) [ammonium]: CHEBI:28938; formula H4N, charge 1; SMILES [NH4+]
Status: approved, chemically balanced.

Literature: PMID:11453462

These participants make up RHEA:87047: hexanamide + H2O = hexanoate + NH4(+)
Specific form of: a monocarboxylic acid amide + H2O = a monocarboxylate + NH4(+) (RHEA:12020)
